S-adenosyl-L-methionine biosynthesis in Azobacteroides pseudotrichonymphae genomovar. CFP2

Class: Amino-acid biosynthesis

Sub-pathway: S-adenosyl-L-methionine from L-methionine
Step 1 of 1: S-adenosylmethionine synthase, gene metK (CFPG_599), UniProt B6YRP0, EC 2.5.1.6
  L-methionine + ATP + H2O = S-adenosyl-L-methionine + phosphate + diphosphate [RHEA:21080]
  Cofactors: Mg(2+), K(+)
  Location: Cytoplasm
  Evidence for the pathway: by sequence model
